Receptor: Tnfrsf17
Organism: Mus musculus
Protein name: Tumor necrosis factor receptor superfamily member 17

Ligands in cell-cell communication lists:
Tnfsf13b (Tumor necrosis factor ligand superfamily member 13B): listed by Baccin 2020, Cain 2020, CellChatDB v2, CellTalkDB, ConnectomeDB2025, LIANA mouse consensus, NicheNet v1, OmniPath ligrecextra, Skelly 2018, Yuzwa 2016; BAFF signalling; secreted signaling; KEGG: mmu04060; inferred from the human pair; stimulation; Cytokine; both ligand; curators' verdict: not expressed; PMID 11509692, 15697217, 10801128, 10908663, 10973284, 17145710, 12571250, 12721620, 11239407
Tnfsf13 (Tumor necrosis factor ligand superfamily member 13): listed by Baccin 2020, Cain 2020, CellChatDB v2, CellTalkDB, ConnectomeDB2025, LIANA mouse consensus, NicheNet v1, Skelly 2018, Yuzwa 2016; APRIL signalling; secreted signaling; KEGG: mmu04060; Cytokine; both ligand; curators' verdict: not expressed; PMID 10973284, 22961987, 14764606, 15846369, 30819903
Anp32b (Acidic leucine-rich nuclear phosphoprotein 32 family member B): listed by OmniPath ligrecextra; stimulation
Cd70 (CD70 antigen): listed by LIANA mouse consensus
Q5F2A4: listed by OmniPath ligrecextra; stimulation; PMID 14764606, 10973284, 11239407